2-Heptyl-4(1H)-quinolone
KEGG compound C20643
Also called: 2-Heptyl-4-quinolone; 2-Heptyl-4-hydroxyquinoline

[Properties]
Formula: C16H21NO
Exact mass: 243.1623
Mol weight: 243.34

[Reactions]
2-Heptyl-4(1H)-quinolone + NADH + H+ + Oxygen <=> 2-Heptyl-3-hydroxy-quinolone + NAD+ + H2O (R10467, EC 1.14.13.182)
3-Oxodecanoate + Anthraniloyl-CoA <=> CoA + 2-Heptyl-4(1H)-quinolone + CO2 + H2O (R10589, EC 2.3.1.230)
1-(2-Aminophenyl)decane-1,3-dione <=> 2-Heptyl-4(1H)-quinolone + H2O (R11590, EC 2.3.1.230)

[Pathways]
Phenazine biosynthesis (map00405)
Metabolic pathways (map01100)
Biosynthesis of secondary metabolites (map01110)
Quorum sensing (map02024)
Biofilm formation - Pseudomonas aeruginosa (map02025)

[Modules]
PQS (Pseudomonas quinolone signal) biosynthesis, anthranilate (+ octanoyl-CoA) => HHQ => PQS (M01065)
PQS (Pseudomonas quinolone signal) degradation, HHQ => PQS => anthranilate (M01066)

[Classification]
Secondary metabolites in pathway maps [br08011.html] > Biosynthetic pathways and modules of secondary metabolites

[Cross-references]
PubChem: 172232367
PDB-CCD: HLH[PDBj]
